Drug: Ilaprazole (INN)
KEGG drug D13013

Properties
  Formula: C19H18N4O2S
  Exact mass: 366.1150
  Mol weight: 366.44

Efficacy
  Anti-ulcerative, Proton pump inhibitor

Targets
  ATP4

Pathways of the targets
  Collecting duct acid secretion (hsa04966)
  Gastric acid secretion (hsa04971)

Class
  Gastrointestinal agent
  DG01975  Agents for peptic ulcer
  DG01646  Proton pump inhibitor (PPI)

Classification
  Anatomical Therapeutic Chemical (ATC) classification > A ALIMENTARY TRACT AND METABOLISM > A02 DRUGS FOR ACID RELATED DISORDERS > A02B DRUGS FOR PEPTIC ULCER AND GASTRO-OESOPHAGEAL REFLUX DISEASE (GORD) > A02BC Proton pump inhibitors > A02BC11 Ilaprazole
  Drug groups > Gastrointestinal agent > DG01975  Agents for peptic ulcer > DG01646  Proton pump inhibitor (PPI)
  Target-based classification of drugs > Enzymes > Hydrolases (EC3) > ATPase > ATP4

Comment
  ATC code: A02BC11

Cross-references
  CAS: 172152-36-2
  PubChem: 505028110
